sulfoquinovosyl diacylglycerol biosynthesis

Organism: Arabidopsis thaliana
Source: AraCyc 15.0

Reaction steps:
1. UDP-α-D-glucose + sulfite + H+ => UDP-α-D-sulfoquinovopyranose + H2O (EC 3.13.1.1; RXN-1223)
   enzyme: UDP-sulfoquinovose synthase, encoded by SQD1 (AT4G33030.1); cofactors: NAD+; located in chloroplast thylakoid; evidence: experimental, PMID 11073956, 10557279. Note: It was previously proposed that either sulfite, adenosyl-5'-phosphosulfate, or 3'-phosphoadenosyl-5'-phosphosulfate could be a sulfur donor. A recent study in Arabidopsis proved that sulfite is the sulfur donor.
2. UDP-α-D-sulfoquinovopyranose + a 1,2-diacyl-sn-glycerol => an 6-sulfo-α-D-quinovosyl diacylglycerol + UDP + H+ (EC 2.4.1; RXN-1224)
   enzyme: UDP-sulfoquinovose:DAG sulfoquinovosyltransferase, encoded by SQD2 (AT5G01220.1); located in chloroplast; evidence: experimental, PMID 11960029

Genes (2): SQD1, SQD2

Identifier: PWYQT-4427
Synonyms: SQDG biosynthesis
Pathway class: Fatty Acid and Lipid Biosynthesis
Evidence: experimental
References: PMID 9465123, 15012227, 11073956, 11960029, 10557279

Summary:
Photosynthetic membranes, such as plant chloroplast membranes, need a certain amount of anionic lipids for their proper function. These anionic lipids can be either provided as phospholipids (i.e. phosphatidylglycerol) or sulfolipids (i.e. sulfoquinovosyldiacylglycerol or SQDG). SQDG is also classified as a glycolipid. However the characteristic structure of SQDG is the unique head group constituent sulfoquinovose, which is a derivative of glucose where 6-hydroxy is replaced by sulfonate. 

The synthesis of SQDG is not crucial under normal growth condition. It only becomes important when phosphate is limited[PMID 9465123]. Under such conditions, the increase of SQDG levels compensates the decrease of phospholipids and ensures a constant proportion of anionic lipids in chloroplast membranes [PMID 14675442].
